Reaction: an [RNA]-3'-uridine-3'-phosphate (MNXM1101132) + a 3'-half-tRNA molecule with a 5'-OH end (MNXM729271) = an [RNA] containing uridine (MNXM744036) + H2O (WATER)
Not balanced or not checked.
Compounds:
- an [RNA]-3'-uridine-3'-phosphate (MNXM1101132; metacycM:RNA-3prime-Uridine-3prime-P), C9H10N2O12P2*, charge -3, SMILES [*]OP(=O)([O-])OC[C@H]1O[C@@H](N2C=CC(=O)NC2=O)[C@H](O)[C@@H]1OP(=O)([O-])[O-]
- a 3'-half-tRNA molecule with a 5'-OH end (MNXM729271; metacycM:Pre-tRNA-3-prime-half-molecules), C5H8O7P*2, charge -1, SMILES [*]OP(=O)([O-])O[C@H]1[C@@H](O)[C@H]([*])O[C@@H]1CO
- an [RNA] containing uridine (MNXM744036; metacycM:RNA-Containing-Uridine), C14H17N2O18P3*3, charge -3, SMILES [*]OP(=O)([O-])OC[C@H]1O[C@@H](N2C=CC(=O)NC2=O)[C@H](O)[C@@H]1OP(=O)([O-])OC[C@H]1O[C@@H]([*])[C@H](O)[C@@H]1OP(=O)([O-])O[*]
- H2O (WATER; mnx:WATER), H2O, charge 0, SMILES [H]O[H]

The same reaction in each source database:
- MetaCyc: an [RNA] containing uridine + H2O => an [RNA]-3'-uridine-3'-phosphate + a 5'-hydroxy-ribonucleotide-3'-[RNA] + H+

Names: pancreatic ribonuclease
EC numbers: 4.6.1.18 (pancreatic ribonuclease)
Source identifiers: MetaCyc RXN-19933
MetaNetX MNXR164504
